One subsystem of Ankrah2021 - Genome scale metabolic model of Drosophila gut microbe Acetobacter fabarum (BioModels MODEL2002040002), a genome-scale metabolic model of Acetobacter fabarum: 7 reactions and 6 genes.

reaction | equation | compartment | EC | gene rule | PMID
IMP dehydrogenase | H2O + IMP + NAD+ → H+ + NADH + Xanthosine 5-phosphate | cytoplasm | 1.1.1.205 | HK20_06455 | -
GMP synthase | ATP + L-Glutamine + H2O + Xanthosine 5-phosphate → AMP + L-Glutamate + GMP + 2 H+ + Diphosphate | cytoplasm | 6.3.5.2 | HK20_02790 | -
Guanylate kinase (GMP:ATP) | ATP + GMP → ADP + GDP | cytoplasm | 2.7.4.8 | HK20_09940 | -
Guanylate kinase  GMPdATP | dATP + GMP → dADP + GDP | cytoplasm | 2.7.4.8 | HK20_09940 | -
Nucleoside-diphosphate kinase (ATP:GDP) | ATP + GDP ⇌ ADP + GTP | cytoplasm | 2.7.4.6 | HK20_12665 | -
Ribonucleoside-diphosphate reductase (GDP) | GDP + Reduced thioredoxin → dGDP + H2O + Oxidized thioredoxin | cytoplasm | 1.17.4.1 | HK20_00740 or HK20_00735 | -
Nucleoside-diphosphate kinase (ATP:dGDP) | ATP + dGDP ⇌ ADP + dGTP | cytoplasm | 2.7.4.6 | HK20_12665 | -

Subsystem: Purine metabolism (Guanosine nucleotide biosynthesis)